Pathway figure: Sources of hydroxyproline in the cell: process of post-translational proline hydroxylation in new collagen and pathway of collagen degradation
Paper: The new insight into the role of hydroxyproline in metabolism of cancer cells. Magda Chalecka, et al. Front Cell Dev Biol. 2025;13(NA). PMC12123091, F2
Automatic matches of the figure's words to Homo sapiens gene names (unchecked): IK, ATP8A2, OMA1, MMP1, MMP2, MMP3, MMP7, MMP8, MMP9, MMP10, MMP11, MMP12, MMP13, MMP14, MMP15, MMP16, MMP17, MMP19, MMP20, MMP21, MMP23B, MMP24, MMP25, MMP26, MMP27, MMP28, COL6A1, COL6A2, COL6A3, COL6A5, COL6A6, COL7A1, COL8A1, COL8A2, COL9A1, COL9A2, COL9A3, COL10A1, COL11A1, COL11A2, COL12A1, COL13A1, COL14A1, COL15A1, COL16A1, COL17A1, COL18A1, COL19A1, COL20A1, COL21A1, COL22A1, COL23A1, COL24A1, COL25A1, COL26A1, COL27A1, COL28A1, COL1A1, COL1A2, COL4A1, COL4A2, COL4A3, COL4A4, COL4A5, COL4A6, COL5A1, COL5A2, COL5A3, WDTC1, PHEX, CLDN10, PEPD

Caption: The sources of hydroxyproline in the cell: process of post-translational proline hydroxylation in new collagen and pathway of collagen degradation. ADP, adenosine diphosphate; ATP, adenosine triphosphate; α-KG, α-ketoglutarate; Hyp, hydroxyproline; MMPs, metalloproteinases; Pro, proline; RER, rough endoplasmic reticulum
